Pathway: XMP biosynthesis via de novo pathway
Organism: Nitrosopumilus maritimus (strain SCM1)

Class: Purine metabolism

Sub-pathway: XMP from IMP
Step 1 of 1: Inosine-5'-monophosphate dehydrogenase, gene guaB (Nmar_1569), UniProt A9A5Y7, EC 1.1.1.205
  IMP + NAD(+) + H2O = XMP + NADH + H(+) [RHEA:11708]
  Cofactors: K(+)
  Regulation: Mycophenolic acid (MPA) is a non-competitive inhibitor that prevents formation of the closed enzyme conformation by binding to the same site as the amobile flap. In contrast, mizoribine monophosphate (MZP) is a competitive inhibitor that induces the closed conformation. MPA is a potent inhibitor of mammalian IMPDHs but a poor inhibitor of the bacterial enzymes. MZP is a more potent inhibitor of bacterial IMPDH.
  Evidence for the pathway: by sequence model
